KAT7
Type: protein
Organism: Homo sapiens
Identifier: O95251
Protein name: Histone acetyltransferase KAT7

Curated causal relations that act on it:
CDK1 (Cyclin-dependent kinase 1) up-regulates KAT7 by phosphorylation at Thr88 (QQQPTPVtPKKYPLR), Thr85 (TRSQQQPtPVTPKKY).
  Evidence (PMID 18250300; Homo sapiens): Here, we show that the interaction between plk1 and hbo1 is mitosis-specific and that plk1 phosphorylates hbo1 on ser-57 in vitro and in vivo. During mitosis, cdk1 phosphorylates hbo1 on thr-85/88, creating a docking site for plk1 to be recruited. Significantly, the overexpression of hbo1 mutated at the plk1 phosphorylation site (s57a) leads to cell-cycle arrest in the g1/s phase, inhibition of chromatin loading of the minichromosome maintenance (mcm) complex, and a reduced dna replication rate.

PLK1 (Serine/threonine-protein kinase PLK1) up-regulates KAT7 by phosphorylation at Ser57 (SQSSQDSsPVRNLQS).
  Evidence (PMID 18250300; Homo sapiens): Here, we show that the interaction between plk1 and hbo1 is mitosis-specific and that plk1 phosphorylates hbo1 on ser-57 in vitro and in vivo. During mitosis, cdk1 phosphorylates hbo1 on thr-85/88, creating a docking site for plk1 to be recruited. Significantly, the overexpression of hbo1 mutated at the plk1 phosphorylation site (s57a) leads to cell-cycle arrest in the g1/s phase, inhibition of chromatin loading of the minichromosome maintenance (mcm) complex, and a reduced dna replication rate.

PRKD1 (Serine/threonine-protein kinase D1) stabilizes KAT7 by phosphorylation at Thr331 (LRLQGQItEGSNMIK), Thr97 (KKYPLRQtRSSGSET).
  Evidence (PMID 33014433; Homo sapiens, HEK-293T cell): We show that PKD1 directly interacts and phosphorylates KAT7 at Thr97 and Thr331 in vitro and in vivo. PKD1-mediated phosphorylation of KAT7 enhances its expression levels and stability by reducing its ubiquitination-mediated degradation.

HUWE1 (E3 ubiquitin-protein ligase HUWE1) destabilizes KAT7 by ubiquitination.
  Evidence (PMID 32555450; Homo sapiens): Moreover, we determined that Huwe1 is a novel E3 ligase for Myst2 degradation in mESCs, and Brpf3 disturbs Huwe1 mediated ubiquitination of Myst2 via interaction with Huwe1 and Myst2.